Protein: MAP1LC3A (microtubule associated protein 1 light chain 3 alpha)
Species: Homo sapiens
Database: PhosphoSitePlus regulatory sites
Protein type: Autophagy; Microtubule-binding; Ubiquitin-like modifier; Vesicle
UniProt: Q9H492

Modified sites with a known effect (4):
- S12 phosphorylation: RPFKQRRsFADRCKE | function: molecular association, regulation; intracellular localization | process: autophagy, altered | protein binding: SQSTM1 (disrupted) | PMID 20713600; 27390127; 32589943
- K49 acetylation: KQLPVLDkTKFLVPD | domain ATG8 | function: molecular association, regulation; intracellular localization | process: autophagy, inhibited | protein binding: DOR-1 (disrupted); ATG7 (disrupted) | PMID 25601754
- K51 acetylation: LPVLDKTkFLVPDHV | domain ATG8 | function: molecular association, regulation; intracellular localization | process: autophagy, inhibited | protein binding: DOR-1 (disrupted); ATG7 (disrupted) | PMID 25601754
- S87 phosphorylation: FLLVNQHsMVSVSTP | function: molecular association, regulation | process: carcinogenesis, induced; autophagy, induced; signaling pathway regulation | protein binding: FYCO1 (induced); RAB3GAP1 (induced); RAB3GAP2 (induced) | note: drives autophagy through the  RAB3GAP1/2-Rab18 pathway | PMID 37595580
